Curated chemical-gene interactions, Comparative Toxicogenomics Database
Organism: Danio rerio

The compound results in increased expression of mRNA:
- slc5a5, tshba (PMID 24177579)

Interactions in context:
- the compound inhibits the reaction [2,2',4,4'-tetrabromodiphenyl ether results in increased expression of CRHB mRNA] (PMID 24177579)
- [the compound co-treated with 2,2',4,4'-tetrabromodiphenyl ether] results in decreased expression of DIO1 mRNA (PMID 24177579)
- [the compound co-treated with 2,2',4,4'-tetrabromodiphenyl ether] results in increased expression of DIO2 mRNA (PMID 24177579)
- [the compound co-treated with 2,2',4,4'-tetrabromodiphenyl ether] results in increased expression of NKX2.4B mRNA (PMID 24177579)
- the compound promotes the reaction [2,2',4,4'-tetrabromodiphenyl ether results in increased expression of SLC5A5 mRNA] (PMID 24177579)
- the compound promotes the reaction [2,2',4,4'-tetrabromodiphenyl ether results in increased expression of TG protein] (PMID 24177579)
- the compound inhibits the reaction [2,2',4,4'-tetrabromodiphenyl ether results in increased expression of TSHBA mRNA] (PMID 24177579)
- [the compound co-treated with 2,2',4,4'-tetrabromodiphenyl ether] results in decreased expression of TTR mRNA (PMID 24177579)
- [the compound co-treated with 2,2',4,4'-tetrabromodiphenyl ether] results in decreased expression of TTR protein (PMID 24177579)

Effects on cell and tissue processes:
- [the compound co-treated with 2,2',4,4'-tetrabromodiphenyl ether] affects embryo development, in Pericardium (PMID 24177579)
- [the compound co-treated with 2,2',4,4'-tetrabromodiphenyl ether] affects embryo development, in Tail (PMID 24177579)
- [the compound co-treated with 2,2',4,4'-tetrabromodiphenyl ether] affects embryo development, in Spine (PMID 24177579)
- the compound promotes the reaction [2,2',4,4'-tetrabromodiphenyl ether affects embryo development] (PMID 24177579)

Compound: perchlorate (MeSH C494474)
